D-erythroascorbate biosynthesis in Debaryomyces hansenii (strain ATCC 36239 / CBS 767 / BCRC 21394 / JCM 1990 / NBRC 0083 / IGC 2968) (Yeast) (Torulaspora hansenii)

Class: Cofactor biosynthesis

Sub-pathway: dehydro-D-arabinono-1,4-lactone from D-arabinose
Step 2 of 2: D-arabinono-1,4-lactone oxidase, gene ALO1 (DEHA2A02904g), UniProt Q6BZA0, EC 1.1.3.37
  D-arabinono-1,4-lactone + O2 = dehydro-D-arabinono-1,4-lactone + H2O2 + H(+) [RHEA:23756]
  Cofactors: FAD
  Location: Mitochondrion membrane
